Organism: Aspergillus clavatus NRRL 1
Core enzymes: chimeric TS

Genes, in cluster order
- oblB (ACLA_076840; EAW14643.1; 520 aa, -): cytochrome P450 monooxygenase OblB
- oblA (ACLA_076850; EAW14644.1; 718 aa, +): terpene synthase OblA
- ACLA_076860 (EAW14645.1; 429 aa, -): transcription factor ACLA_076860
- oblC (ACLA_076870; EAW14646.1; 482 aa, +): FAD-linked oxidoreductase OblC
- ACLA_076880 (EAW14647.1; 433 aa, +): transcription factor ACLA_076880
- ACLA_076890 (EAW14648.1; 98 aa, +): hypothetical protein ACLA_076890
- oblD (ACLA_076900; EAW14649.1; 1446 aa, +): ABC transporter OblD

References: PMID 27116000, doi:10.1021/acs.orglett.6b00552

The cluster makes ophiobolins (FunBGCs FBGC00412).